Insulin resistance
Hoofbeats, zebras, and insights into insulin resistance. Robert A. Hegele, et al. J Clin Invest. 2009 Feb 2;119(2):249-251. PMC2631308, Figure 1

(A) Under normal circumstances, insulin stimulation of the INSR activates apparently independent arms of the signaling pathway: (i) AKT2 activation, phosphorylation of FOXO1, and inhibition of gluconeogenic gene transcription, leading to decreased glucose output, and (ii) activation of SREBP-1c target lipogenic genes, leading to secretion of triglyceride-rich VLDLs (VLDL TG). (B) Mutation in INSR prevents activation of both arms of the pathway, resulting in increased glucose levels without increased TG levels. (C) Mutation in the AKT2 gene impairs inhibition of gluconeogenesis without abolishing the lipogenic effect of insulin, resulting in increased glucose and TG levels. ACC, acetyl-coenzyme A carboxylase; FAS, fatty acid synthase; PEPCK, phosphoenolpyruvate carboxykinase.

Candidate Homo sapiens genes, from OCR of the figure and alias matching: INSR, IRS1, IRS2, AKT2, FOXO1, FAS, TG
